Drug: Thioctic acid (JAN)
KEGG drug D00086
Also called: Thiotomin (TN)

## Properties
* Formula: C8H14O2S2
* Exact mass: 206.0435
* Mol weight: 206.33

## Efficacy
* Supplement (thioctic acid)

## Classification
* Anatomical Therapeutic Chemical (ATC) classification > A ALIMENTARY TRACT AND METABOLISM > A16 OTHER ALIMENTARY TRACT AND METABOLISM PRODUCTS > A16A OTHER ALIMENTARY TRACT AND METABOLISM PRODUCTS > A16AX Various alimentary tract and metabolism products > A16AX01 Thioctic acid
* Therapeutic category of drugs in Japan > 3  Agents affecting metabolism > 39  Other agents affecting metabolism > 399  Miscellaneous > 3999  Others
* Classification of Japanese OTC drugs > Nourishing tonics and health supplements > 43 Vitamin containing supplements
* Risk category of Japanese OTC drugs > Third-class OTC drugs > Inorganic and organic chemicals > Thioctic acid

## Comment
* Same as: C00725
* Therapeutic category: 3999
* ATC code: A16AX01
* Chemical structure group: DG00146
* Product (DG00146): D00086<JP>

## Cross-references
* CAS: 62-46-4
* PubChem: 7847154
* ChEBI: 16494
* LigandBox: D00086
* NIKKAJI: J38.321J
